Pathway figure: Signalling footprints of the TNF/TNF-R superfamily
Paper: What does tumour necrosis factor excess do to the immune system long term?. J Clark, et al. Ann Rheum Dis. 2005 Nov;64(Suppl 4):iv70-iv76. PMC1766919, F1
Possible Homo sapiens genes, matched automatically to the figure's text: TRADD, TRAF2, TRAF5, FADD

Caption: Signalling footprints of the TNF/TNF-R superfamily. Prototype signalling modules recruited to death domain expressing TNF-R family members, including TNF-R1. Each pathway is associated with specific functions, but does not signal in isolation. AP, activator protein; ERK, extracellular regulating kinase; FADD, Fas associated death domain protein; IKK, IκB kinase; JNK, Jun N-terminal kinase; MEKK, MAP/ERK kinase kinase; MKK, MAP kinase kinase; NF-κB, nuclear factor kappa B; RIP, receptor-interacting protein; TRADD, TNF receptor-associated death domain protein; TRAF, TNF receptor-associated factor.
